Relations of Homo sapiens DSCAS in Comparative Toxicogenomics Database, through Pathway Commons

DSCAS is affected by benzo[a]pyrene [PMID 32234424]; tebuconazole [PMID 30458266].